Reaction catalysed:
- 2'-deamino-2'-hydroxyneamine + UDP-alpha-D-kanosamine = kanamycin A + UDP + H(+)
- neamine + UDP-alpha-D-kanosamine = kanamycin B + UDP + H(+)
- paromamine + UDP-alpha-D-kanosamine = kanamycin C + UDP + H(+)
- 2'-deamino-2'-hydroxyparomamine + UDP-alpha-D-kanosamine = kanamycin X + UDP + H(+)
Rhea reactions: neamine + UDP-alpha-D-kanosamine = kanamycin B + UDP + H(+) (RHEA:35783); paromamine + UDP-alpha-D-kanosamine = kanamycin C + UDP + H(+) (RHEA:35787); 2'-deamino-2'-hydroxyparomamine + UDP-alpha-D-kanosamine = kanamycin X + UDP + H(+) (RHEA:35791); 2'-deamino-2'-hydroxyneamine + UDP-alpha-D-kanosamine = kanamycin A + UDP + H(+) (RHEA:35795)
Pathways recorded on its proteins:
- Antibiotic biosynthesis; kanamycin biosynthesis (1)

Swiss-Prot proteins (1 in 1 organisms):
- Streptomyces kanamyceticus: kanE (Q65CC7)

This is EC 2.4.1.301, 2'-deamino-2'-hydroxyneamine 1-alpha-D-kanosaminyltransferase.
Class: Transferases (EC 2.-.-.-) > Glycosyltransferases (EC 2.4.-.-) > Hexosyltransferases (EC 2.4.1.-)
Comments:
- Involved in the biosynthetic pathway of kanamycins.
- The enzyme characterized from the bacterium Streptomyces kanamyceticus can also accept UDP-alpha-D-glucose with lower efficiency.
